NUR1 (SGD:S000002247)
Organism: Saccharomyces cerevisiae S288C
Type: Gene Ontology causal activity model

Annotated activities:
- NUR1 has no recorded molecular function [no data found: GO_REF:0000015]
- NUR1 acts in maintenance of rDNA [mutant phenotype: PMID 18997772]
- NUR1 acts in regulation of exit from mitosis [mutant phenotype: PMID 25569132]
Other statements:
- NUR1 (located in nuclear periphery) [high throughput direct assay: PMID 14562095]